# hsa-miR-1273e

Organism: Homo sapiens
Source: miRTarBase
Content: experimentally tested microRNA to target interactions; genes are those of the organism named

Weak evidence from HITS-CLIP, PMID 19536157 (1):
ANK1

Weak evidence from HITS-CLIP, PMID 22927820 (2):
- SPRED1 (sprouty related EVH1 domain containing 1)
- ZNF716 (zinc finger protein 716)

Weak evidence from HITS-CLIP, PMID 23313552 (36):
- ACBD7 (acyl-CoA binding domain containing 7)
- ALG10B (ALG10 alpha-1,2-glucosyltransferase B)
- AMD1 (adenosylmethionine decarboxylase 1)
- ATP6V0D2 (ATPase H+ transporting V0 subunit d2)
- C1orf174 (chromosome 1 open reading frame 174)
- C3 (complement C3)
- CBFA2T3 (CBFA2/RUNX1 partner transcriptional co-repressor 3)
- CD300LG (CD300 molecule like family member g)
- DARS2 (aspartyl-tRNA synthetase 2, mitochondrial)
- DNAJC28 (DnaJ heat shock protein family (Hsp40) member C28)
- ERN1 (endoplasmic reticulum to nucleus signaling 1)
- GNG4 (G protein subunit gamma 4)
- GNS (glucosamine (N-acetyl)-6-sulfatase)
- HOOK3 (hook microtubule tethering protein 3)
- LYRM4 (LYR motif containing 4)
- MICOS10 (mitochondrial contact site and cristae organizing system subunit 10)
- MRPS30 (mitochondrial ribosomal protein S30)
- MTHFD1 (methylenetetrahydrofolate dehydrogenase, cyclohydrolase and formyltetrahydrofolate synthetase 1)
- NEK9 (NIMA related kinase 9)
- OSMR (oncostatin M receptor)
- PACS2 (phosphofurin acidic cluster sorting protein 2)
- PCSK6 (proprotein convertase subtilisin/kexin type 6)
- POLR1E (RNA polymerase I subunit E)
- RGS9BP (regulator of G protein signaling 9 binding protein)
- RPF2 (ribosome production factor 2 homolog)
- SKIL (SKI like proto-oncogene)
- SLC10A6 (solute carrier family 10 member 6)
- SPAST (spastin)
- SPINDOC (spindlin interactor and repressor of chromatin binding)
- TMEM216 (transmembrane protein 216)
- TSPYL1 (TSPY like 1)
- UMPS (uridine monophosphate synthetase)
- WSB1 (WD repeat and SOCS box containing 1)
- XPO6 (exportin 6)
- ZNF749 (zinc finger protein 749)
- ZNF850 (zinc finger protein 850)

Weak evidence from HITS-CLIP, PMID 23706177 (12):
- STAT2 (signal transducer and activator of transcription 2)
- PRXL2C (peroxiredoxin like 2C)
- MACC1 (MET transcriptional regulator MACC1)
- HRH4 (histamine receptor H4)
- QPCTL (glutaminyl-peptide cyclotransferase like)
- EXOSC2 (exosome component 2)
- ARL8B (ARF like GTPase 8B)
- SCAI (suppressor of cancer cell invasion)
- DNAH9 (dynein axonemal heavy chain 9)
- ZNF738 (zinc finger protein 738)
- RAB19 (RAB19, member RAS oncogene family)
- MCUR1 (mitochondrial calcium uniporter regulator 1)

Weak evidence from HITS-CLIP, PMID 23824327 (27):
ANP32E AQP6 CDKAL1 CLPB DCTN5 ENAH FBXW2 FUS GRSF1 KRTAP4-9 LRRC47 MAK MANSC1 MPHOSPH8 OLFML2A PDK3 PGAM5 PTRH2 RBMS2 ROBO1 RPL28 SH2B3 SLC16A4 TBC1D19 ZNF581
ZNF607 ZNF664

Weak evidence from HITS-CLIP, PMID 24906430 (2):
- NOP14 (NOP14 nucleolar protein)
- TBC1D24 (TBC1 domain family member 24)

Weak evidence from PAR-CLIP, HITS-CLIP, PMID 21572407 (1):
- BMPR1A (bone morphogenetic protein receptor type 1A)

Weak evidence from PAR-CLIP, PMID 20371350 (19):
AKT2 CCR4 CDCP1 CHCHD4 CYP7B1 DMRT2 DNAH10OS EMILIN2 EPM2AIP1 GCFC2 GOLPH3L IGDCC4 LLPH LRIG2 NDUFA7 NKAP PM20D2 TAF8 TIGAR

Weak evidence from PAR-CLIP, PMID 21572407 (16):
MRI1, HASPIN, MCF2L2, AHCYL2, FBXL3, PRKACB, ZNF611, SYAP1, HEYL, PMPCA, ITGA3, CENPN, CBY3, PRORP, EIF1AX, ACOX1

Weak evidence from PAR-CLIP, PMID 22012620 (3):
EEIG2, SEC61A2, CADM1

Weak evidence from PAR-CLIP, PMID 22100165 (92):
ACAP2, AEN, AGPAT5, ALPK3, ANKRD12, ASTN1, BTC, CADM2, CASS4, CCDC80, CCNT2, CDH7, CLIC4, CTNND1, DCAF4, DIP2C-AS1, DLC1, EIF6, ELP2, FAM9C, FCAMR, FCHO2, GABRA3, GALNT1, GASK1B,
GLCE, GLP2R, GSPT1, HAPSTR1, HES2, HHIP, HIP1, HS3ST1, IFFO1, ITGA2, LAPTM5, LIPC, LRIT3, LSM8, MICA, MSI2, MXI1, NCAM2, NUDT21, NUFIP2, OSBPL8, PAIP2B, PAK2, PCCA, PEAR1,
PLCXD2, PRKG1, PRLR, PSMG1, PTBP2, RAB11FIP2, RAB3IP, RAP1A, RASD2, RIMKLB, RNF13, SAMD9L, SCRN1, SEPHS1, SLC12A3, SLC8A1, SLCO4C1, SORCS2, SPAG11A, TAB2, TENT5D, TFPI, TMEM132E-DT, TMEM167A, TMEM196,
TNRC6C, TP53INP1, TRAPPC13, TRIM38, TRIML2, TSR1, UBE2K, UFL1, UQCRB, WDR77, ZKSCAN5, ZNF354C, ZNF431, ZNF485, ZNF491, ZNF554, ZNF74

Weak evidence from PAR-CLIP, PMID 22291592 (5):
- APOL2 (apolipoprotein L2)
- BBX (BBX high mobility group box domain containing)
- PTCHD4 (patched domain containing 4)
- REPS1 (RALBP1 associated Eps domain containing 1)
- RPS6KA3 (ribosomal protein S6 kinase A3)

Weak evidence from PAR-CLIP, PMID 23446348 (25):
- BLOC1S3 (biogenesis of lysosomal organelles complex 1 subunit 3)
- PYCARD (PYD and CARD domain containing)
- FAAH (fatty acid amide hydrolase)
- MRPS16 (mitochondrial ribosomal protein S16)
- SPPL2A (signal peptide peptidase like 2A)
- PAFAH1B2 (platelet activating factor acetylhydrolase 1b catalytic subunit 2)
- MCM8 (minichromosome maintenance 8 homologous recombination repair factor)
- SPTBN2 (spectrin beta, non-erythrocytic 2)
- TAL1 (TAL bHLH transcription factor 1, erythroid differentiation factor)
- ZNF860 (zinc finger protein 860)
- NKRF (NFKB repressing factor)
- POLR1D (RNA polymerase I and III subunit D)
- ZNF141 (zinc finger protein 141)
- H3C1 (H3 clustered histone 1)
- CBS (cystathionine beta-synthase)
- ZNF250 (zinc finger protein 250)
- SLC25A45 (solute carrier family 25 member 45)
- FN3KRP (fructosamine 3 kinase related protein)
- RPL35A (ribosomal protein L35a)
- TIAL1 (TIA1 cytotoxic granule associated RNA binding protein like 1)
- KCNE3 (potassium voltage-gated channel subfamily E regulatory subunit 3)
- HNRNPF (heterogeneous nuclear ribonucleoprotein F)
- TMEM192 (transmembrane protein 192)
- EFCAB5 (EF-hand calcium binding domain 5)
- SLC30A5 (solute carrier family 30 member 5)

Weak evidence from PAR-CLIP, PMID 23592263 (123):
LGSN, GXYLT2, DCPS, NF2, GSR, NCKAP1, SUMF2, TBX20, GDE1, MORN4, MTFMT, TIMM8A, ZC3H6, NECAB3, VPS33A, ZNF573, ZC3HAV1L, KLLN, TOR1AIP2, ZNF264, SLC35F6, PTPRF, NUP155, HSD3B7, TCEA3,
ZNF527, GUF1, ZNF394, CLCN5, SIKE1, GTPBP10, TANGO2, POFUT2, ARL14EP, PFAS, ZNF490, FAM162A, RAP2B, ZNF101, AHR, PPP2R5E, SLFN12L, PCDHB11, MPLKIP, SRGAP1, LCORL, PLLP, NOA1, HAVCR1, MTDH,
ERGIC2, DNAL1, GTF2F1, MLH1, SNX22, TMED10, LAX1, MRPL12, ZNF69, SNAP23, PRECSIT, NPY4R, RRM1, ABCF1, BPTF, CCDC77, GON7, AVL9, ZNF844, AP1S3, TIFA, EGF, PARP11, PDE11A, TIPIN,
STK17B, SGPP2, RRM2, PANK2, ZNF589, SVOP, ALOX15, KLHDC8A, ZNF451, GABRR2, PSD4, HRNR, CCDC117, RFT1, FADS1, CYP51A1, APAF1, SLC25A34, KLF2, DHODH, BTD, EIF4EBP1, ZFP69B, SLC35E3, IFNAR1,
AGO3, SERBP1, ACSBG1, PARD6B, CEP97, PTGES3L, GABPB1, TMEM239, C10orf71, ACSF2, ATP5MJ, GNL3L, VPS35, ZNF585B, MYADM, CCDC125, NDRG3, HSP90B1, ARHGAP1, ALG9, APOLD1, RNF20, CRISPLD2

Weak evidence from PAR-CLIP, PMID 24398324 (2):
- SPRYD4 (SPRY domain containing 4)
- SNTN (sentan, cilia apical structure protein)

Weak evidence from PAR-CLIP, PMID 26701625 (23):
ACBD5, ATP6V0E1, ATP8B2, CD3G, FAT3, HP1BP3, KIAA0513, MRO, NPAP1, NUGGC, PCCB, PDCL3, PHF7, PIGO, PIGW, RBBP8, SLC36A2, SLC9A7, SNAPC3, TCTN2, TRIM6, TYRO3, WDR5B

Weak evidence from PAR-CLIP, PMID 27292025 (71):
- MRPS23 (mitochondrial ribosomal protein S23)
- SCN3B (sodium voltage-gated channel beta subunit 3)
- TBC1D15 (TBC1 domain family member 15)
- KRTAP9-6 (keratin associated protein 9-6)
- ABCF3 (ATP binding cassette subfamily F member 3)
- TRIM72 (tripartite motif containing 72)
- MCM9 (minichromosome maintenance 9 homologous recombination repair factor)
- CDK9 (cyclin dependent kinase 9)
- RHOF (ras homolog family member F, filopodia associated)
- MRRF (mitochondrial ribosome recycling factor)
- TGIF1 (TGFB induced factor homeobox 1)
- SETD9 (SET domain containing 9)
- VENTX (VENT homeobox)
- TAT (tyrosine aminotransferase)
- SFXN3 (sideroflexin 3)
- NUCB1 (nucleobindin 1)
- CPM (carboxypeptidase M)
- VCAM1 (vascular cell adhesion molecule 1)
- WT1 (WT1 transcription factor)
- ZNF699 (zinc finger protein 699)
- RPH3AL (rabphilin 3A like (without C2 domains))
- RBM28 (RNA binding motif protein 28)
- FAM234B (family with sequence similarity 234 member B)
- MTPAP (mitochondrial poly(A) polymerase)
- ANKMY1 (ankyrin repeat and MYND domain containing 1)
- LAT2 (linker for activation of T cells family member 2)
- HACE1 (HECT domain and ankyrin repeat containing E3 ubiquitin protein ligase 1)
- TTC22 (tetratricopeptide repeat domain 22)
- GGCX (gamma-glutamyl carboxylase)
- TIMELESS (timeless circadian regulator)
- SMS (spermine synthase)
- LIPG (lipase G, endothelial type)
- MISO1 (mitochondrial inner membrane subdomain organizer 1)
- KIF3A (kinesin family member 3A)
- ARPIN-AP3S2 (ARPIN-AP3S2 readthrough)
- FZD4 (frizzled class receptor 4)
- GJC1 (gap junction protein gamma 1)
- ATM (ATM serine/threonine kinase)
- ZDHHC24 (zDHHC palmitoyltransferase 24)
- ETV7 (ETS variant transcription factor 7)
- TMEM169 (transmembrane protein 169)
- SPATS2L (spermatogenesis associated serine rich 2 like)
- FEM1A (fem-1 homolog A)
- MSMO1 (methylsterol monooxygenase 1)
- DCPH1 (damage control phosphatase 1)
- ARMH3 (armadillo like helical domain containing 3)
- MED17 (mediator complex subunit 17)
- AGAP9 (ArfGAP with GTPase domain, ankyrin repeat and PH domain 9)
- RASA4 (RAS p21 protein activator 4)
- RTL8C (retrotransposon Gag like 8C)
- STYX (serine/threonine/tyrosine interacting protein)
- ANKDD1A (ankyrin repeat and death domain containing 1A)
- OPRK1 (opioid receptor kappa 1)
- ZNF440 (zinc finger protein 440)
- TLCD2 (TLC domain containing 2)
- MAN1C1 (mannosidase alpha class 1C member 1)
- NT5DC3 (5'-nucleotidase domain containing 3)
- GPALPP1 (GPALPP motifs containing 1)
- C1GALT1C1 (C1GALT1 specific chaperone 1)
- WHAMM (WASP homolog associated with actin, golgi membranes and microtubules)
- DNTTIP2 (deoxynucleotidyltransferase terminal interacting protein 2)
- AP3S2 (adaptor related protein complex 3 subunit sigma 2)
- LPXN (leupaxin)
- SRSF7 (serine and arginine rich splicing factor 7)
- SNRNP35 (small nuclear ribonucleoprotein U11/U12 subunit 35)
- SHMT1 (serine hydroxymethyltransferase 1)
- MRPS21 (mitochondrial ribosomal protein S21)
- FLCN (folliculin)
- RPL24 (ribosomal protein L24)
- COLCA1 (colorectal cancer associated 1)
- ZCCHC4 (zinc finger CCHC-type containing 4)
